Type II interferon signaling (IFNG)
Mus musculus pathway, WikiPathways WP1253
This pathway was inferred from Homo sapiens pathway WP619(r28124)] with a 92% conversion rate.
Classified as: macrophage; type II interferon signaling pathway

Adapted from Raza et al. (2008). This pathway is initiated by IFNG binding to its receptor and a subsequent phosphorylation cascade involving a number of the JAK and STAT family of proteins. Several transcriptionally active complexes are formed (STAT1 homodimer, ISGF3 complex, STAT1:STAT1:IRF9 complex) and the pathway culminates with the transcriptional activation of target genes.

Interactions (the order is not curated; it follows the arrows of the diagram):
1. Ifngr1 leads to B
2. B leads to Ifngr2:Jak1:Ifngr1:Jak2 complex
3. Irf2 leads to IFNA
4. Irf2 leads to Ifnb1
5. Irf2 leads to HLA-B
6. Irf2 leads to Nos2
7. Irf2 leads to OR
8. Irf2 leads to HIST2H4 (H4c14)
9. Irf2 leads to Psmb9
10. Irf2 leads to GBP1 (Gbp2b)
11. Irf2 leads to Tap1
12. Irf2 leads to Ciita
13. OR leads to P
14. OR leads to &
15. P leads to Irf8
16. Irf8 leads to HLA-B
17. Irf8 leads to OR
18. Irf8 leads to &
19. Irf8 leads to G1P3
20. OR leads to OAS1
21. & leads to OR
22. OR leads to Isg15
23. & leads to Il1b
24. & leads to Cybb
25. Ifngr2 leads to B
26. Jak1 leads to B
27. Irf9 leads to B
28. B leads to 2xStat1:Irf9 complex
29. 2xStat1:Irf9 complex leads to T
30. T leads to 2xStat1:Irf9 complex
31. 2xStat1:Irf9 complex leads to OR
32. OR leads to IFNA
33. OR leads to Ifnb1
34. B leads to Stat1:Isgf3:Irf9:Stat2 complex
35. Stat1:Isgf3:Irf9:Stat2 complex leads to T
36. T leads to Irf9:Isgf3:Stat1:Stat2 complex
37. Irf9:Isgf3:Stat1:Stat2 complex leads to OR
38. Irf9:Isgf3:Stat1:Stat2 complex leads to Eif2ak2
39. Irf9:Isgf3:Stat1:Stat2 complex leads to Cxcl10
40. Irf9:Isgf3:Stat1:Stat2 complex leads to Ifit2
41. Jak2 leads to B
42. Ifng leads to O
43. O leads to 2xIfng complex
44. 2xIfng complex leads to B
45. B leads to Ifng:Jak1:Jak2:Ifngr1:Ifngr2 complex
46. Ifng:Jak1:Jak2:Ifngr1:Ifngr2 complex leads to AP
47. AP leads to [P] (Ifngr2:Ifngr1:Jak1:Jak2:Ifng complex)
48. [P] (Ifngr2:Ifngr1:Jak1:Jak2:Ifng complex) leads to -P
49. [P] (Ifngr2:Ifngr1:Jak1:Jak2:Ifng complex) leads to P
50. -P leads to Ifng:Jak1:Jak2:Ifngr1:Ifngr2 complex
51. P leads to Stat1
52. Stat1 leads to B
53. Stat1 leads to O
54. B leads to Stat1:Stat2 complex
55. Stat1:Stat2 complex leads to B
56. O leads to 2xStat1 complex
57. 2xStat1 complex leads to B
58. 2xStat1 complex leads to P
59. P leads to [P] (2xStat1 complex)
60. [P] (2xStat1 complex) leads to T
61. T leads to [P] (2xStat1 complex)
62. [P] (2xStat1 complex) leads to P
63. P leads to [P] [P] (2xStat1 complex)
64. [P] [P] (2xStat1 complex) leads to Irf1
65. [P] [P] (2xStat1 complex) leads to Cxcl9
66. [P] [P] (2xStat1 complex) leads to Icam1
67. Stat2 leads to B
68. Irf8 leads to P
69. Socs3 leads to OR
70. OR leads to AP
71. Socs1 leads to OR
72. Irf4 leads to &
73. Sfpi1 (Spi1) leads to &
74. Stat1 leads to P
75. Ptpn11 leads to -P
76. Reg1 leads to P
77. Prkcd leads to P

Genes and proteins (34): Stat2, Ifng, Stat1, Spi1, Irf9, Irf8, Jak2, Jak1, Cxcl9, Ifna, Socs1, Cybb, Ptpn11, Icam1, Irf2, Ifngr2, Gbp2b, Tap1, Ifngr1, H4c14, Ifnb1, Il1b, Eif2ak2, Isg15, Nos2, Irf1, Cxcl10, Psmb9, Socs3, Prkcd, Irf4, Ifit2, Ciita, Reg1

Diagram labels: Cytoplasm; Nucleus; Extracellular Space; Plasma Membrane
References:
- Raza S et al. (2008) A logic-based diagram of signalling pathways central to macrophage activation. BMC Syst Biol. PMID 18433497